Sarma2012 - Interaction topologies of MAPK cascade (M4_K1_PSEQ_short_duration_signal) (BioModels MODEL1204280016)

Publication: PMID 22748295

Sarma2012 - Interaction topologies of MAPK cascade (M4_K1_PSEQ_short_duration_signal)
The paper presents the various interaction topologies between the kinases and phosphatases of MAPK cascade. They are represented as M1, M2, M3 and M4. The kinases of the cascades are MKKK, MKK and MK, and Phos1, Phos2 and Phos3 are phosphatases of the system. All three kinases in a M1 type network have specific phosphatases Phos1, Phos2 and Phos3 for the dephosphorylation process. In a M2 type system, kinases MKKK and MKK are dephosphorylated by Phos1 and MK is dephosphorylated by Phos2. The architecture of system like M3 is such that MKKK gets dephosphorylated by Phos1, whereas Phos2 dephosphorylates both MKK and MK. Finally, the MAPK cascade exhibiting more complex design of interaction such as M4 is such that MKKK and MKK are dephosphorylated by Phos1 whereas MKK and MK are dephosphorylated by Phos2. In addition, as it is plausible that the kinases can sequester their respective phosphatases by binding to them, this is considered in the design of the systems (PSEQ-sequestrated system; USEQ-Unsequestrated system). The robustness of different interaction designs of the systems is checked, considering both MichaelisMenten type kinetics (K1) and elementary mass action kinetics (K2). In the living systems, the MAPK cascade transmit both short and long duration signals where short duration signals trigger proliferation and long duration signals trigger cell differentiation. These signal variants are considered to interpret the systems behaviour. It is also tested how the robustness and signal response behaviour of K2 models are affected when K2 assumes quasi steady state (QSS). The combinations of the above variants resulted in 40 models (MODEL1204280001-40). All these 40 models are available from BioModels Database .
Models that correspond to type M4 with mass-action kinetics K2, in four condition 1) USEQ [ MODEL1204280020 - M4_K2_USEQ], 2) PSEQ [ MODEL1204280024 - M4_K2_PSEQ], 3) QSS_USEQ [ MODEL1204280036 - M4_K2_QSS_USEQ] and 4) QSS_PSEQ [ MODEL1204280040 - M4_K2_QSS_PSEQ] are available from the curated branch. The remaining 36 models can be accessed from the non-curated branch.
This model [ MODEL1204280016 - M4_K1_PSEQ_short_duration_signal] correspond to type M4 with MichaelisMenton type kinetics K1, in short_duration_signal and PSEQ (sequestrated ) condition. This model can accessed from the non-curated branch of BioModels Database .
This model is described in the article:
Different designs of kinase-phosphatase interactions and phosphatase sequestration shapes the robustness and signal flow in the MAPK cascade.
Sarma U, Ghosh I.
BMC Syst Biol. 2012 Jul 2;6(1):82.
Abstract:
ABSTRACT:
BACKGROUND: The three layer mitogen activated protein kinase (MAPK) signaling cascade exhibits different designs of interactions between its kinases and phosphatases. While the sequential interactions between the three kinases of the cascade are tightly preserved, the phosphatases of the cascade, such as MKP3 and PP2A, exhibit relatively diverse interactions with their substrate kinases. Additionally, the kinases of the MAPK cascade can also sequester their phosphatases. Thus, each topologically distinct interaction design of kinases and phosphatases could exhibit unique signal processing characteristics, and the presence of phosphatase sequestration may lead to further fine tuning of the propagated signal. RESULTS:
We have built four models of the MAPK cascade, each model with identical kinase-kinase interactions but unique kinases-phosphatases interactions. Our simulations unravelled that MAPK cascade's robustness to external perturbations is a function of nature of interaction between its kinases and phosphatases. The cascade's output robustness was enhanced when phosphatases were sequestrated by their target kinases. We uncovered a novel implicit/hidden negative feedback loop from the phosphatase MKP3 to its upstream kinase Raf-1, in a cascade resembling the B cell MAPK cascade. Notably, strength of the feedback loop was reciprocal to the strength of phosphatases' sequestration and stronger sequestration abolished the feedback loop completely. An experimental method to verify the presence of the feedback loop is also proposed. We further showed, when the models were activated by transient signal, memory (total time taken by the cascade output to reach its unstimulated level after removal of signal) of a cascade was determined by the specific designs of interaction among its kinases and phosphatases. CONCLUSIONS:
Differences in interaction designs among the kinases and phosphatases can differentially shape the robustness and signal response behaviour of the MAPK cascade and phosphatase sequestration dramatically enhances the robustness to perturbations in each of the cascade. An implicit negative feedback loop was uncovered from our analysis and we found that strength of the negative feedback loop is reciprocally related to the strength of phosphatase sequestration. Duration of output phosphorylation in response to a transient signal was also found to be determined by the individual cascade's kinase-phosphatase interaction design.

Compartments: compartment (size 1); No Name (size 1)

Species
- MKKK [compartment]: symbol species_1; initial 300
- MKKK_P [compartment]: symbol species_2; initial 0
- MKK [compartment]: symbol species_3; initial 1200
- MKK_P [compartment]: symbol species_4; initial 0
- MKK_PP [compartment]: symbol species_5; initial 0
- MK [compartment]: symbol species_6; initial 1200
- MK_P [compartment]: symbol species_7; initial 0
- MK_PP [compartment]: symbol species_8; initial 0
- P1 [compartment]: symbol species_9; initial 100
- P2 [compartment]: symbol species_10; initial 200
- Sig [compartment]: symbol species_11; initial 10

Reactions
1. 1: MKKK [compartment] => MKKK_P [compartment]
   modifiers: Sig [compartment] (raises the rate), MKKK [compartment]
   rate = compartment_1 * function_4_1_1(k1, parameter_1, species_1, species_11)
   with k1 = 0.2
2. 2: MKKK_P [compartment] => MKKK [compartment]
   modifiers: MKKK [compartment], P1 [compartment] (raises the rate), MKK_PP [compartment] (lowers the rate), MKK_P [compartment] (lowers the rate), MKK [compartment] (lowers the rate), MKKK_P [compartment]
   rate = compartment_1 * function_4_2_1(k2a, parameter_11, parameter_2, parameter_5, parameter_6, species_1, species_2, species_3, species_4, species_5, species_9)
   with k2a = 0.01
3. 3: MKK [compartment] => MKK_P [compartment]
   modifiers: MKKK_P [compartment] (raises the rate), MKK_P [compartment], MKK [compartment]
   rate = compartment_1 * function_4_3_1(k3, parameter_3, parameter_4, species_2, species_3, species_4)
   with k3 = 0.1
4. 4: MKK_P [compartment] => MKK_PP [compartment]
   modifiers: MKKK_P [compartment] (raises the rate), MKK [compartment] (lowers the rate), MKK_P [compartment]
   rate = compartment_1 * function_4_4_1(k4, parameter_3, parameter_4, species_2, species_3, species_4)
   with k4 = 0.1
5. 5: MKK_PP [compartment] => MKK_P [compartment]
   modifiers: MKK_P [compartment], MK_P [compartment] (lowers the rate), MK_PP [compartment] (lowers the rate), P1 [compartment] (raises the rate), MKK [compartment] (lowers the rate), MK [compartment] (lowers the rate), MKKK [compartment] (lowers the rate), MKKK_P [compartment] (lowers the rate), P2 [compartment] (raises the rate), MKK_PP [compartment]
   rate = compartment_1 * function_4_5_1(k5a, k5b, parameter_10, parameter_11, parameter_12, parameter_13, parameter_14, parameter_2, parameter_5, parameter_6, parameter_9, species_1, species_10, species_2, species_3, species_4, species_5, species_6, species_7, species_8, species_9)
   with k5a = 0.1, k5b = 0.1
6. 6: MKK_P [compartment] => MKK [compartment]
   modifiers: P1 [compartment] (raises the rate), MKK_PP [compartment] (lowers the rate), MK_P [compartment] (lowers the rate), MK_PP [compartment] (lowers the rate), MKK [compartment], MK [compartment] (lowers the rate), MKKK [compartment] (lowers the rate), MKKK_P [compartment] (lowers the rate), P2 [compartment] (raises the rate), MKK_P [compartment]
   rate = compartment_1 * function_4_6_1(k6a, k6b, parameter_10, parameter_11, parameter_12, parameter_13, parameter_14, parameter_2, parameter_5, parameter_6, parameter_9, species_1, species_10, species_2, species_3, species_4, species_5, species_6, species_7, species_8, species_9)
   with k6a = 0.1, k6b = 0.1
7. 7: MK [compartment] => MK_P [compartment]
   modifiers: MKK_PP [compartment] (raises the rate), MK_P [compartment], MK [compartment]
   rate = compartment_1 * function_4_7_1(k7, parameter_7, parameter_8, species_5, species_6, species_7)
   with k7 = 0.1
8. 8: MK_P [compartment] => MK_PP [compartment]
   modifiers: MKK_PP [compartment] (raises the rate), MK [compartment] (lowers the rate), MK_P [compartment]
   rate = compartment_1 * function_4_8_1(k7, parameter_7, parameter_8, species_5, species_6, species_7)
   with k7 = 0.1
9. 9: MK_PP [compartment] => MK_P [compartment]
   modifiers: MKK_PP [compartment] (lowers the rate), MKK_P [compartment] (lowers the rate), MK_P [compartment], MKK [compartment] (lowers the rate), MK [compartment] (lowers the rate), P2 [compartment] (raises the rate), MK_PP [compartment]
   rate = compartment_1 * function_4_9_1(k9b, parameter_10, parameter_12, parameter_13, parameter_14, parameter_9, species_10, species_3, species_4, species_5, species_6, species_7, species_8)
   with k9b = 0.1
10. 10: MK_P [compartment] => MK [compartment]
   modifiers: MKK_PP [compartment] (lowers the rate), MKK_P [compartment] (lowers the rate), MK_PP [compartment] (lowers the rate), MKK [compartment] (lowers the rate), MK [compartment], P2 [compartment] (raises the rate), MK_P [compartment]
   rate = compartment_1 * function_4_10_1(k10b, parameter_10, parameter_12, parameter_13, parameter_14, parameter_9, species_10, species_3, species_4, species_5, species_6, species_7, species_8)
   with k10b = 0.1

Functions
- function_4_1_1(k1, parameter_1, species_1, species_11) = k1 * species_11 * species_1 / (parameter_1 + species_1)
- function_4_2_1(k2a, parameter_11, parameter_2, parameter_5, parameter_6, species_1, species_2, species_3, species_4, species_5, species_9) = k2a * species_2 * species_9 / parameter_2 / (1 + species_2 / parameter_2 + species_1 / parameter_11 + species_5 / parameter_5 + species_4 / parameter_6 + species_3 / parameter_11)
- function_4_3_1(k3, parameter_3, parameter_4, species_2, species_3, species_4) = k3 * species_2 * species_3 / parameter_3 / (1 + species_3 / parameter_3 + species_4 / parameter_4)
- function_4_4_1(k4, parameter_3, parameter_4, species_2, species_3, species_4) = k4 * species_2 * species_4 / parameter_4 / (1 + species_3 / parameter_3 + species_4 / parameter_4)
- function_4_5_1(k5a, k5b, parameter_10, parameter_11, parameter_12, parameter_13, parameter_14, parameter_2, parameter_5, parameter_6, parameter_9, species_1, species_10, species_2, species_3, species_4, species_5, species_6, species_7, species_8, species_9) = k5a * species_9 * species_5 / parameter_5 / (1 + species_2 / parameter_2 + species_1 / parameter_11 + species_5 / parameter_5 + species_4 / parameter_6 + species_3 / parameter_11) + k5b * species_10 * species_5 / parameter_13 / (1 + species_5 / parameter_13 + species_4 / parameter_14 + species_3 / parameter_12 + species_6 / parameter_12 + species_7 / parameter_10 + species_8 / parameter_9)
- function_4_6_1(k6a, k6b, parameter_10, parameter_11, parameter_12, parameter_13, parameter_14, parameter_2, parameter_5, parameter_6, parameter_9, species_1, species_10, species_2, species_3, species_4, species_5, species_6, species_7, species_8, species_9) = k6a * species_9 * species_4 / parameter_6 / (1 + species_2 / parameter_2 + species_1 / parameter_11 + species_5 / parameter_5 + species_4 / parameter_6 + species_3 / parameter_11) + k6b * species_10 * species_4 / parameter_14 / (1 + species_5 / parameter_13 + species_4 / parameter_14 + species_3 / parameter_12 + species_6 / parameter_12 + species_7 / parameter_10 + species_8 / parameter_9)
- function_4_7_1(k7, parameter_7, parameter_8, species_5, species_6, species_7) = k7 * species_5 * species_6 / parameter_7 / (1 + species_6 / parameter_7 + species_7 / parameter_8)
- function_4_8_1(k7, parameter_7, parameter_8, species_5, species_6, species_7) = k7 * species_5 * species_7 / parameter_8 / (1 + species_6 / parameter_7 + species_7 / parameter_8)
- function_4_9_1(k9b, parameter_10, parameter_12, parameter_13, parameter_14, parameter_9, species_10, species_3, species_4, species_5, species_6, species_7, species_8) = k9b * species_10 * species_8 / parameter_9 / (1 + species_5 / parameter_13 + species_4 / parameter_14 + species_3 / parameter_12 + species_6 / parameter_12 + species_7 / parameter_10 + species_8 / parameter_9)
- function_4_10_1(k10b, parameter_10, parameter_12, parameter_13, parameter_14, parameter_9, species_10, species_3, species_4, species_5, species_6, species_7, species_8) = k10b * species_10 * species_7 / parameter_10 / (1 + species_5 / parameter_13 + species_4 / parameter_14 + species_3 / parameter_12 + species_6 / parameter_12 + species_7 / parameter_10 + species_8 / parameter_9)

Parameters
parameter_1 (K1) = 30; parameter_2 (K2a) = 30; parameter_3 (K3) = 30; parameter_4 (K4) = 30; parameter_5 (K5a) = 30; parameter_6 (K6a) = 30; parameter_7 (K7) = 30; parameter_8 (K8) = 30; parameter_9 (K9b) = 30; parameter_10 (K10b) = 30; parameter_11 (Kse1) = 30; parameter_12 (Kse2) = 30
parameter_13 (K5b) = 30; parameter_14 (K6b) = 30

Events
- event_1: when time > 600, set species_11 = 0